PREX2: innate immunity interactions
Curated in InnateDB. Organism: Homo sapiens.

MTOR interacts with PREX2 (physical association). anti tag coimmunoprecipitation, kidney cell line, PMID 17565979; affinity chromatography technology, PMID 17565979